biofilm PGA synthesis protein PgaD
KEGG ortholog K11937
Symbol: pgaD

Pathways:
  Exopolysaccharide biosynthesis (map00543)
  Biofilm formation - Escherichia coli (map02026)

Genes in model organisms:
  Escherichia coli K-12 MG1655: pgaD

References:
  Itoh Y et al. Roles of pgaABCD genes in synthesis, modification, and export of the Escherichia coli biofilm adhesin poly-beta-1,6-N-acetyl-D-glucosamine. J Bacteriol 190:3670-80 (2008) doi:10.1128/JB.01920-07
  Choi AH et al. The pgaABCD locus of Acinetobacter baumannii encodes the production of poly-beta-1-6-N-acetylglucosamine, which is critical for biofilm formation. J Bacteriol 191:5953-63 (2009) doi:10.1128/JB.00647-09
